Pathway figure: Exploration of small RNA-seq data for small non-coding RNAs in Human Colorectal Cancer
Paper: PMC5362762
Text mining of the figure suggests these Homo sapiens genes: PTOS2, AR, APP, PTEN
